IDH2: innate immunity interactions
Curated in InnateDB. Organism: Homo sapiens.

ADRB2 physically associates with IDH2 (physical association). coimmunoprecipitation, epithelial cell, embryonic kidney cell line, PMID 23798571